Relations of Homo sapiens FILIP1L in Comparative Toxicogenomics Database, through Pathway Commons
Gene-to-gene relations here were derived automatically, often by joining two papers through a shared chemical. They need not mean that one gene acts on the other.

FILIP1L has its expression controlled by AGT; NOG [PMID 27188386]; TGFB1 [PMID 30165855].
FILIP1L is affected by (-)-epigallocatechin 3-gallate [PMID 16084531]; 17beta-estradiol [PMID 19619570, 20106945, 20823114, 30165855, 31614463, 36828454]; 2,3,7,8-tetrachlorodibenzodioxine [PMID 19619570, 19770486, 20106945, 21632981, 21724226, 22298810 and 2 more]; 5-azacytidine [PMID 20823114]; 5-fluorouracil [PMID 15352031]; Aflatoxin B2 alpha [PMID 30157460]; Arsenic [PMID 32525701]; Enterolactone [PMID 19167446]; N(alpha)-methyl-L-tryptophan [PMID 31054353]; N-Nitrosopyrrolidine [PMID 32234424]; N-acetyl-L-cysteine [PMID 16084531]; O-methyleugenol [PMID 32234424]; S-(1,2-dichlorovinyl)-L-cysteine [PMID 33725128, 35811015]; acrolein [PMID 32699268]; aflatoxin B1 [PMID 19770486, 27153756]; all-trans-retinoic acid [PMID 21934132, 33167477]; alpha-pinene [PMID 32699268]; ampicillin [PMID 21632981]; arsenite(3-) [PMID 22959463]; avobenzone [PMID 31016361]; benzene [PMID 20359517]; benzo[a]pyrene [PMID 26238291, 32234424, 34015484]; benzo[a]pyrene diol epoxide I [PMID 26238291]; benzo[e]pyrene [PMID 30157460]; bisphenol A [PMID 25181051, 35504463, 36828454].
FILIP1L is affected by bucladesine [PMID 20823114]; cadmium atom [PMID 35301059]; calcitriol [PMID 26485663]; cisplatin [PMID 27392435]; coumestrol [PMID 19167446]; curcumin [PMID 21594647]; cyclosporin A [PMID 25562108, 27989131]; dichloromethane [PMID 20359517]; dorsomorphin [PMID 27188386]; doxorubicin [PMID 29803840]; ethylbenzene [PMID 20359517]; leflunomide [PMID 28988120]; lipopolysaccharide [PMID 35811015]; malathion [PMID 37047231]; medroxyprogesterone acetate [PMID 20823114]; methapyrilene [PMID 30157460]; methylmercury chloride [PMID 20864626, 28001369]; nickel sulfate [PMID 22714537]; o-xylene [PMID 20359517]; ozone [PMID 32699268]; paracetamol [PMID 26690555, 29067470, 33387578]; perfluorooctanoic acid [PMID 26879310]; phenylmercury acetate [PMID 26272509, 27188386]; progesterone [PMID 19690047, 21540246]; quercetin [PMID 21632981].
FILIP1L is affected by quinolin-8-ol [PMID 21632981]; silicon dioxide [PMID 25351596]; sodium arsenite [PMID 29301061, 34032870]; toluene [PMID 20359517, 22967744]; trichloroethene [PMID 20359517]; tris(2-butoxyethyl) phosphate [PMID 29024780]; troglitazone [PMID 20846491]; valproic acid [PMID 24383497, 25979313, 28001369, 29154799]; valsartan [PMID 19225232]; volatile organic compound [PMID 32699268]; zearalenone [PMID 36828454]; zoledronic acid [PMID 24714768].